Gk (MGI:MGI:106594)
GO-CAM causal activity model. Organism: Mus musculus.

Annotated activities:
- Gk has glycerol kinase activity; occurs in liver [PMID 16105550, PMID 21536471, PMID 8884278, PMID 9302256]
- Gk has glycerol kinase activity; occurs in brown fat [PMID 16105550, PMID 9302256]
- Gk has glycerol kinase activity; occurs in metanephros [PMID 16105550, PMID 21536471, PMID 9302256]
- Gk has glycerol kinase activity [PMID 15845384, PMID 16105550]
- Gk acts causally upstream of or within glucose homeostasis [PMID 16105550]
- Gk acts causally upstream of or within glycerol metabolic process [PMID 21536471]
- Gk acts causally upstream of or within regulation of fatty acid metabolic process [PMID 9302256]
Other statements:
- Gk (located in cytosol) [PMID 15845384]
- Gk (located in mitochondrion (part of brain)) [PMID 14651853]
- Gk (located in mitochondrion (part of liver)) [PMID 14651853]
- Gk (located in mitochondrion (part of metanephros)) [PMID 14651853]
- Gk (located in mitochondrion) [PMID 15845384]
- Gk (located in mitochondrion) [PMID 18614015]
- Gk (located in nucleus) [PMID 15845384]